Relations of Homo sapiens GSTT2 in KEGG, through Pathway Commons
The pairs below are inferred automatically from reactions and complexes. Any citations are for those, not for the pair itself.

GSTT2 catalyses a step that follows the step catalysed by GLO1; HAGH.
GSTT2 catalyses a step that precedes the step catalysed by GLO1.